Relations of Homo sapiens PPP2R5C in PhosphoSitePlus, through Pathway Commons

PPP2R5C has its phosphorylation controlled by ATM [PMID 21460856]; PRKAA1 [PMID 19366811].